Target: KRAS
Organism: Homo sapiens
Identifier: P01116
Protein name: GTPase KRas

Regulation collected from pathway and interaction resources:
1. RAF1 (RAF proto-oncogene serine/threonine-protein kinase) acts on KRAS [BioGRID, DIP, HINT, HPRD, InnateDB, IntAct, Lit-BM-17, NetPath, PhosphoPoint, SPIKE; PMID 19029954, 8307946, 20080631, 10783161, 25852190, 32414921, 32591521, 33608534, 34526658, 37268708, 38354232, 9446616, 20802526, 31980649, 10882715, 10958680, 16041367, 16093354, 23153539, 26721396, 9516156]
2. SHOC2 (Leucine-rich repeat protein SHOC-2) activates KRAS [ACSN, CancerCellMap, HPRD, InnateDB, SignaLink3; PMID 11023813, 11226259, 17496910, 19289794, 19541618, 19565474, 10783161, 9674433, 18988627, 21071413, 23331499]
3. PRKCA (Protein kinase C alpha type) activates KRAS [PhosphoSite, SignaLink3, Wang, iPTMnet; PMID 16483930, 18182391, 18458061, 20802526, 25713064, 27791178, 34333552, 23331499, 9922370]
4. RAP1GDS1 (Rap1 GTPase-GDP dissociation stimulator 1) activates KRAS [HINT, HPRD, InnateDB, Lit-BM-17, SIGNOR, SPIKE; PMID 11948427, 33961781, 20709748, 21242305, 16189514]
5. SOS1 (Son of sevenless homolog 1) activates KRAS [HINT, KEGG-MEDICUS, SIGNOR, SignaLink3, Wang; PMID 30683722, 33723061, 25624485, 16293107, 23331499]
6. SRC (Proto-oncogene tyrosine-protein kinase Src) activates KRAS [KEGG-MEDICUS, PhosphoSite, REACH, SIGNOR, Sparser, Wang; PMID 26854235, 30644389, 34725361, 9096340]
7. BCL2 (Apoptosis regulator Bcl-2) acts on KRAS [ACSN, HPRD; PMID 12040186, 8929532, 10490827]
8. LZTR1 (Leucine-zipper-like transcriptional regulator 1) inhibits KRAS [HINT, SIGNOR; PMID 30872527, 31337872, 30442762]
9. RASSF5 (Ras association domain-containing protein 5) activates KRAS [HPRD, SIGNOR, SPIKE; PMID 11857081, 22195963, 16713569]
10. FNTA (Protein farnesyltransferase/geranylgeranyltransferase type-1 subunit alpha) activates KRAS [HPRD, SIGNOR; PMID 12374986, 24294527]
11. FNTB (Protein farnesyltransferase subunit beta) activates KRAS [HPRD, SIGNOR; PMID 12374986, 24294527]
12. NF1 (Neurofibromin) inhibits KRAS [HINT, SIGNOR, Wang; PMID 31611389, 32697994]
13. CCT2+CCT3+CCT4+CCT5+CCT6A+CCT7+CCT8+TCP1 complex activates KRAS [SIGNOR; PMID 36185250]
14. DAB2IP (Disabled homolog 2-interacting protein) inhibits KRAS [SIGNOR; PMID 27858941]
15. EFR3A (Protein EFR3 homolog A) activates KRAS [SIGNOR; PMID 34504076]
16. ITGAV+ITGB3 complex activates KRAS [SIGNOR; PMID 32745890]
17. PTPN11 (Tyrosine-protein phosphatase non-receptor type 11) activates KRAS [SIGNOR, Wang; PMID 26617336]
18. PTPN2 (Tyrosine-protein phosphatase non-receptor type 2) inhibits KRAS [SIGNOR; PMID 33122197]
19. RAPGEF5 (Rap guanine nucleotide exchange factor 5) activates KRAS [SIGNOR; PMID 19201597]
20. RASA4 (Ras GTPase-activating protein 4) inhibits KRAS [ACSN, KEGG-MEDICUS; PMID 16488589]
21. RASGEF1A (Ras-GEF domain-containing family member 1A) activates KRAS [SIGNOR; PMID 19201597]
22. RASGEF1B (Ras-GEF domain-containing family member 1B) activates KRAS [SIGNOR; PMID 19201597]
23. RASGEF1C (Ras-GEF domain-containing family member 1C) activates KRAS [SIGNOR; PMID 19201597]
24. RASGRP2 (RAS guanyl-releasing protein 2) activates KRAS [HPRD, Wang; PMID 10918068]
25. RIN1 (Ras and Rab interactor 1) activates KRAS [SIGNOR; PMID 11784866]
26. SOS2 (Son of sevenless homolog 2) activates KRAS [KEGG-MEDICUS, SIGNOR, Wang; PMID 21779497]
27. Signalling regulators without a cited paper, each activates KRAS: AGER [KEGG-MEDICUS]; EGF, EGFR, ERBB2, ERBB3, FGFR1, FRS2, FRS3, GNAI1, GNAI2, GNAI3, GRB2, IGF1R, IL2, IL2RA, IL2RB, IL2RG, JAK1, JAK2, JAK3, KIT, LCK, MET, NTF3, NTRK3, PDGFRA, PDGFRB, PIK3CA, PRKCB, PRKCG, RAPGEF2, RASGRF1, RASGRF2, RASGRP1, RASGRP3, RASGRP4, SH2B1, SH2B2, SOCS3 [Wang]
28. Signalling regulators without a cited paper, each inhibits KRAS: CUL3+LZTR1, NF1+SPRED1, NF1+SPRED2, RASA3, RASAL1 [KEGG-MEDICUS]; DOK2, EFNB1, EFNB2, EFNB3, EPHB2, GAB1, GAB2, PDGFB, PRKCE, PRKCZ [Wang]; MIR17HG [KEGG]; RASA1, RASA2 [KEGG-MEDICUS, Wang]
29. Signalling regulators without a cited paper, each acts on KRAS: PRKCQ [iPTMnet]
30. MYC (Myc proto-oncogene protein) induces transcription of KRAS [ExTRI, TRRUST, DoRothEA confidence D; PMID 10672043, 21252116, 22081066, 8076602]
31. ESX1 (Homeobox protein ESX1) represses transcription of KRAS [ExTRI, GOA, IntAct, DoRothEA confidence D; PMID 15897875]
32. NR3C1 (Glucocorticoid receptor) induces transcription of KRAS [ExTRI, NTNU.Curated; PMID 21784148]
33. hsa-let-7a targets the mRNA of KRAS [miR2Disease, miRTarBase, miRecords, ncRDeathDB; PMID 15766527, 16651716, 20033209, 25955298, 24092860]
34. hsa-miR-134-5p targets the mRNA of KRAS [miRTarBase; PMID 23775631, 24440911, 27012554, 27830015]
35. hsa-miR-143 targets the mRNA of KRAS [miR2Disease, miRTarBase, miRecords; PMID 19137007, 19157460, 23128394, 23276710]
36. hsa-miR-96 targets the mRNA of KRAS [miRTarBase; PMID 20610624, 23752186, 25256312, 33973871]
37. hsa-miR-181c targets the mRNA of KRAS [miRTarBase, miRecords; PMID 20080834, 23667495, 31441360]
38. hsa-miR-27a targets the mRNA of KRAS [miRTarBase; PMID 24154848, 25436011, 31717759]
39. hsa-miR-1-3p targets the mRNA of KRAS [miRTarBase; PMID 26275461, 26852690]
40. hsa-miR-181a-5p targets the mRNA of KRAS [miRTarBase; PMID 23752186, 27517749]
41. hsa-miR-193b-3p targets the mRNA of KRAS [miRTarBase; PMID 24374827, 25905463]
42. hsa-miR-200c targets the mRNA of KRAS [miRTarBase; PMID 24368337, 26392416]
43. hsa-miR-206 targets the mRNA of KRAS [miRTarBase, ncRDeathDB; PMID 25246801, 25500542]
44. hsa-let-7a-2* targets the mRNA of KRAS [ncRDeathDB; PMID 24092860]
45. hsa-let-7a-3p targets the mRNA of KRAS [ncRDeathDB; PMID 24092860]
46. hsa-let-7g targets the mRNA of KRAS [miR2Disease, miRTarBase; PMID 18308936]
47. hsa-miR-1184 targets the mRNA of KRAS [miRTarBase; PMID 34234808]
48. hsa-miR-126 targets the mRNA of KRAS [miRTarBase; PMID 22384141]
49. hsa-miR-139 targets the mRNA of KRAS [miRTarBase; PMID 32641995]
50. hsa-miR-142-3p targets the mRNA of KRAS [miRTarBase; PMID 35194440]
51. hsa-miR-152-3p targets the mRNA of KRAS [miRTarBase; PMID 23667495]
52. hsa-miR-16 targets the mRNA of KRAS [miRTarBase; PMID 23507142]
53. hsa-miR-18a* targets the mRNA of KRAS [miR2Disease, miRTarBase, miRecords; PMID 19372139]
54. hsa-miR-199a-5p targets the mRNA of KRAS [miRTarBase; PMID 26027911]
55. hsa-miR-210-3p targets the mRNA of KRAS [miRTarBase; PMID 31927946]
56. hsa-miR-216b-5p targets the mRNA of KRAS [miRTarBase; PMID 21878506]
57. hsa-miR-217-5p targets the mRNA of KRAS [ncRDeathDB; PMID 25234467]
58. hsa-miR-224-5p targets the mRNA of KRAS [miRTarBase; PMID 23667495]
59. hsa-miR-340-5p targets the mRNA of KRAS [miRTarBase; PMID 23667495]
60. hsa-miR-365 targets the mRNA of KRAS [miRTarBase; PMID 24374827]
61. hsa-miR-384 targets the mRNA of KRAS [miRTarBase; PMID 27769041]
62. hsa-miR-433-3p targets the mRNA of KRAS [miRTarBase; PMID 23880861]
63. hsa-miR-452 targets the mRNA of KRAS [miRTarBase; PMID 23667495]
64. hsa-miR-455-3p targets the mRNA of KRAS [miRTarBase; PMID 33505218]
65. hsa-miR-487b-3p targets the mRNA of KRAS [miRTarBase; PMID 23426183]
66. hsa-miR-532-3p targets the mRNA of KRAS [miRTarBase; PMID 36324898]
67. hsa-miR-543 targets the mRNA of KRAS [miRTarBase; PMID 26968810]
68. hsa-miR-557 targets the mRNA of KRAS [miRTarBase; PMID 35087570]
69. hsa-miR-622 targets the mRNA of KRAS [miRTarBase; PMID 22016468]
70. hsa-miR-636 targets the mRNA of KRAS [miRTarBase; PMID 33192092]
71. microRNAs without a cited paper, each targets the mRNA of KRAS: hsa-let-7b-5p, hsa-let-7d [miR2Disease]
72. Small molecules without a cited paper, each acts on KRAS: 10184653, 10288191, 11167602, 11626560, 11707110, 123631, 135410875, 138611145, 148124, 16222096, 176870, 208908, 216239, 24826799, 3062316, 3081361, 36314, 42611257, 44462760, 44480399, 451668, 46220502, 50922675, 51039094, 5291, 5330286, 60750, 60838, 60953, 6442177, 6918289, 9444 [CancerDrugsDB]
73. Dephosphorylation at Tyr32 by PTPN11 [SIGNOR; PMID 26617336]
74. Phosphorylation at Tyr32 by SRC [PhosphoSite, REACH, SIGNOR, Sparser; PMID 34725361]; PTPN11 [SIGNOR; PMID 26617336]
75. Phosphorylation at Tyr64 by SRC [PhosphoSite, REACH, SIGNOR; PMID 34725361]
76. Ubiquitination at Lys170 by LZTR1 [SIGNOR; PMID 30442762]
77. Phosphorylation at Ser181 by PRKCQ [PhosphoSite]; PRKACA [PhosphoSite]; PRKCA [PhosphoSite]
78. Binding partners, no direction known: CALM1 [HPRD, Lit-BM-17; PMID 11585916, 12727204]; CALM3 [HINT, Lit-BM-17; PMID 11585916, 12727204]; HNRNPC [HPRD, SPIKE; PMID 16189514]; KRAS [BioGRID, DIP, HINT, IntAct; PMID 27213482, 26051715, 24256730, 24889603, 25087006, 26037647, 28105276, 28235199, 28621541, 28706291, 28781083, 28781124, 29199977, 29282294, 29373830, 29706533, 29760531, 29989546, 30093669, 30683716, 30952657, 31231840, 31324887, 31332011, 31341022, 31390567, 31531201, 31649109, 31820981, 32187889, 32227412, 32250617, 32486141, 32591521, 32605999, 32779487, 33145412, 34380736, 34558391, 34703570, 34983849, 34992247, 35024121, 35075146, 35104933, 35404998, 35471939, 35864332, 35926326, 35930206, 36001446, 36300829, 36399068, 36516586, 37395055, 37399416, 37556505, 37590355, 37681415, 37833074, 37849557, 38176113, 38229748, 38354232, 38443470, 38589574]; NR3C2 [KEGG]; PDE6D [DIP, HINT; PMID 23698361, 27791178, 35104933]; RASSF2 [HPRD, InnateDB, SPIKE; PMID 12732644, 17145710]

Intercellular roles and location: intracellular, plasma membrane, receptor
SIGNOR pathways: Acute Myeloid Leukemia; Adipogenesis; COVID-19 Causal Network; Colorectal Carcinoma; GPCR_CRC; Glioblastoma Multiforme; LIF in PDAC; Luminal Breast Cancer; Macropinocytosis ; Non-small-cell lung cancer (NSCLC); Noonan syndrome; Pancreatic ductal adenocarcinoma (PDA); Rhabdomyosarcoma; SARS-CoV MAPK PERTURBATION; Thyroid cancer
NetPath pathways: Epidermal growth factor receptor (EGFR); Fibroblast growth factor-1 (FGF1); Gastrin; Interleukin-2 (IL-2); Interleukin-3 (IL-3); Oncostatin-M (OSM); T Cell Receptor (TCR)
SignaLink pathways: B-cell receptor; Receptor tyrosine kinase